A KEGG ortholog group

[Functional classification]
* KEGG Orthology (KO) > Brite Hierarchies > Protein families: genetic information processing > Chromosome and associated proteins
* Chromosome and associated proteins > Eukaryotic type > Gene silencing > RNA interference (RNAi) pathway > RITS (RNA-induced transcriptional silencing) complex

Name of this ortholog: RNA-induced transcriptional silencing complex protein Tas3
KEGG ortholog K11597
Symbol: TAS3

[Genes in model organisms]
* Schizosaccharomyces pombe (fission yeast): tas3

[References]
* Verdel A et al. RNAi-mediated targeting of heterochromatin by the RITS complex. Science 303:672-6 (2004) PMID:14704433
